Caption: The complement and focal adhesion pathway in the TME. MBL, mannan-binding lectin; MASP1, MBL-associated serine protease 1; MASP2, MBL-associated serine protease 2; MAC, membrane attack complex; FAC, focal adhesion complex; IACs, integrin adhesion complexes; NK, natural killer; TME, tumor micro-environment.
Paper: Construction of a co-expression network and prediction of metastasis markers in colorectal cancer patients with liver metastasis. Lihong Lin, et al. J Gastrointest Oncol. 2022 Oct;13(5):2426-2438. PMC9660078, F6
Pathway figure: Construction of a co-expression network and prediction of metastasis markers in colorectal cancer patients with liver metastasis
